Regulator: TFAP2D (transcription factor AP-2 delta)
Species: Homo sapiens
Database: CollecTRI2
Regulator class: DNA-binding transcription factor
Content: signed links from curated resources and from text mining of abstracts (ExTRI2); counts in brackets are statements of an increase or a decrease

Activated targets (7):
- CALB2 (calbindin 2): NTNU Curated (3 up, 0 down); PMID 12359331, 15093134
- POU4F3 (POU class 4 homeobox 3): ExTRI2, Pavlidis2021 (4 up, 0 down); PMID 21858141, 27259519
- HMOX1 (heme oxygenase 1): ExTRI2; PMID 24789576
- HOXC8 (homeobox C8): ExTRI2 (2 up, 0 down); PMID 18495928, 20046871
- BHLHE23 (basic helix-loop-helix family member e23): ExTRI2, Pavlidis2021 (3 up, 0 down); PMID 21858141
- ERBB3 (erb-b2 receptor tyrosine kinase 3): ExTRI2; PMID 11859873
- ST8SIA2 (ST8 alpha-N-acetyl-neuraminide alpha-2,8-sialyltransferase 2): SIGNOR (2 up, 0 down); PMID 24462686

Repressed targets (2):
- PTGS2 (prostaglandin-endoperoxide synthase 2): ExTRI2; PMID 16423197
- SLC26A5 (solute carrier family 26 member 5): ExTRI2 (0 up, 2 down); PMID 31297132

Targets with no sign in the literature, given a positive sign by the database's default rules (2):
- FGFR3 (fibroblast growth factor receptor 3): ExTRI2; PMID 20046871
- MT2A (metallothionein 2A): ExTRI2; PMID 11522791
